# PFAS
Type: protein
Organism: Homo sapiens
Identifier: O15067
Protein name: Phosphoribosylformylglycinamidine synthase

Targets:
- PFAS up-regulates the quantity of 2-formamido-N(1)-(5-O-phosphonato-beta-D-ribosyl)acetamidine (small molecule) by chemical modification. PMID 33179964
- PFAS up-regulates the quantity of glutamic acid (small molecule) by chemical modification. PMID 33179964
- PFAS down-regulates the quantity of L-glutamine zwitterion (small molecule) by chemical modification. PMID 33179964
- PFAS down-regulates the quantity of N(2)-formyl-N(1)-(5-phospho-beta-D-ribosyl)glycinamide(2-) (small molecule) by chemical modification. PMID 33179964